Pathway: AMP biosynthesis via salvage pathway
Organism: Legionella pneumophila (strain Lens)

Class: Purine metabolism

Sub-pathway: AMP from ADP
Step 1 of 1: Adenylate kinase, gene adk (lpl1362), UniProt Q5WWT7, EC 2.7.4.3
  AMP + ATP = 2 ADP [RHEA:12973]
  Location: Cytoplasm
  Evidence for the pathway: by sequence model
